Organism: Homo sapiens

Regulation collected from pathway and interaction resources:
- Binding partners, no direction known: KCTD9 [HINT, HuRI, IntAct; PMID 33961781, 32296183]

Intercellular roles and location: intracellular

Target: GOLGA6A
Identifier: Q9NYA3
Protein name: Golgin subfamily A member 6A